Candidate Homo sapiens genes, from OCR of the figure and alias matching: LDOC1, RTL5, RTL9, SMIM20, CPSF4, RTL8C, RTL6, IRF1

Caption: The biosynthetic pathway of ginsenoside in Panax ginseng. FPP, farnesyl diphosphate, SS, squalene synthase; SE, squalene epoxidase; PNX, cycloartenol synthase; PNY1, oxidosqualene cyclase 1; PNY2, oxidosqualene cyclase 2; DDS, dammarenediol synthase; NAR, non-irradiated adventitious root; MAR, mutated adventitious root.
Paper: The improvement of ginsenoside accumulation in Panax ginseng as a result of γ-irradiation. Dong Sub Kim, et al. J Ginseng Res. 2013 Jul;37(3):332-340. PMC3818960, Fig. 3
Pathway figure: The biosynthetic pathway of ginsenoside in Panax ginseng
